Pathway figure: Extract of Sonneratia apetala Leaves and Branches Ameliorates Hyperuricemia in Mice by Regulating Renal Uric Acid Transporters and Suppressing the Activation of the JAK/STAT Signaling Pathway
Paper: The Extract of Sonneratia apetala Leaves and Branches Ameliorates Hyperuricemia in Mice by Regulating Renal Uric Acid Transporters and Suppressing the Activation of the JAK/STAT Signaling Pathway. Yu-Lin Wu, et al. Front Pharmacol. 2021;12:698219. PMC8415165, F11
Candidate Homo sapiens genes, from OCR of the figure and alias matching: STAT3, IL1B, JAK2, SOCS3

Caption: Schematic diagram of the proposed mechanisms of SAL protective effect against PO- and HX-induced HUA in mice.
